Organism: Homo sapiens

Ligands in cell-cell communication lists:
MXRA5 (Matrix-remodeling-associated protein 5): listed by Cellinker (via LIANA), LIANA consensus, NicheNet v2

Receptor: SCN2B
Protein name: Sodium channel regulatory subunit beta-2